Adora1 (MGI:MGI:99401)
Organism: Mus musculus
Type: Gene Ontology causal activity model

Annotated activities:
- Adora1 acts causally upstream of or within negative regulation of leukocyte migration [genetic interaction: PMID 15630442]
- Adora1 acts causally upstream of or within negative regulation of mucus secretion [genetic interaction: PMID 15630442]
- Adora1 acts causally upstream of or within negative regulation of long-term synaptic depression (occurs in Purkinje cell) [genetic interaction: PMID 24259587]
- Adora1 acts causally upstream of or within negative regulation of inflammatory response [genetic interaction: PMID 15630442]
- Adora1 acts causally upstream of or within excitatory postsynaptic potential (occurs in hippocampus CA3) [direct assay: PMID 17428973]
- Adora1 acts causally upstream of or within regulation of glomerular filtration [mutant phenotype: PMID 15283758]
- Adora1 has protein binding; input Gria1 [physical interaction: PMID 24259587]
Other statements:
- Adora1 (located in dendritic spine) [direct assay: PMID 24259587]
- Adora1 (located in synapse) [direct assay: PMID 24259587]